Text mining of the figure suggests these Homo sapiens genes: NLRP3, C3, TNF

Caption: The systemic inflammatory response from SARS-Cov-2 may trigger atherosclerosis. SARS-CoV-2 infection can stimulate a pronounced immune response including dysregulation of interferon and IL-6 pathway, NLRP3 inflammasome activation, leading to an uncontrolled production of proinflammatory mediators. In addition, coagulation disorders and complement abnormalities induced by SARS-CoV-2 infection may contribute to the maladaptive inflammatory response.
Paper: Vigilance on New-Onset Atherosclerosis Following SARS-CoV-2 Infection. Ya Liu, et al. Front Med (Lausanne). 2020;7:629413. PMC7855580, Figure 2
Pathway figure: Systemic inflammatory response from SARS-Cov-2 may trigger atherosclerosis
